Glycan: Isopanose
KEGG glycan G00389
Also called: Maltosaccharide; (Glc)3

Properties:
Mass: 504.4
Composition: (Glc)3
